The Anion Channel-forming Bestrophin (Bestrophin) Family (TC 1.A.46)

Transporter Classification Database family. Class 1: Channels/Pores; subclass 1.A: α-Type Channels. 20 transport systems.

1.A.46.1.1  Bestrophin-1 (Best1) anion channel; VMD2 gene product (NO3- > I- > Br- > Cl-; PNO3-/PCl- = 5.8) (Sun et al., 2002). Regulated by ceramide-induced dephosphorylation (Xiao et al., 2009). Best1 mediates fast and slow glutamate release in astrocytes upon GPCR activation (Woo et al. 2012). Progressive posterior chorioretinal changes occur over time in the initial ADVIRC proband, leading to visual loss. The causative mutation is in the transmembrane domain of BEST1 (Chen et al. 2016). Autosomal dominant vitreoretinochoroidopathy (ADVIRC), caused by mutation in BEST-1, is a rare, early-onset retinal dystrophy characterised by distinct bands of circumferential pigmentary degeneration in the peripheral retina accompanied by developmental eye defects. It is an ion channel in the basolateral membrane of retinal pigment epithelial (RPE) cells. In patients, BEST1 is expressed at the basolateral membrane and the apical membrane. PolarProtPred is a program for predicting apical and basolateral localization of transmembrane proteins using putative short linear motifs and deep learning (Dobson et al. 2021). During human eye development, BEST1 is expressed more abundantly in peripheral RPE compared to central RPE and is also expressed in cells of the developing retina. Higher levels of mislocalised BEST1 expression in the periphery, from an early developmental stage, may provide the mechanism that leads to the distinct clinical phenotype observed in ADVIRC patients (Carter et al. 2016). Binding of Ca2+ induces conformational changes in the secondary structure leading to assembly of monomers and changes in molecular and macro-organization (Mladenova et al. 2016). BEST1 gene mutations are associated with at least two different forms of macular dystrophy (Chibani et al. 2019). intermolecular protein-lipid interactions may account for the conformational dynamics of hBest1 and its biological function as a multimeric ion channel (Videv et al. 2021). hBest1 is expressed in the retinal pigment epithelium, and mutations in the BEST1 gene cause ocular degenerative diseases colectivelly referred to as "bestrophinopathies". Videv et al. 2021 reviewed the current understanding of hBest1 surface organization, interactions with membrane lipids in model membranes, and its association with microdomains of cellular membranes. Shifts in phase separation/miscibility by cholesterol leads to changes in the structure and localization of hBest1 in the lipid rafts and its channel functions (Videv et al. 2022). Autosomal recessive bestrophinopathy (ARB), a retinal degenerative disease, is characterized by central visual loss, yellowish multifocal diffuse subretinal deposits, and a dramatic decrease in the light peak on electrooculogram. The potential pathogenic mechanism involves mutations in the BEST1 gene, which encodes Ca2+-activated Cl- channels in the retinal pigment epithelium (RPE), resulting in degeneration of RPE and photoreceptor (Li et al. 2024). Thus, novel BEST1 variants in autosomal recessive bestrophinopathy have been reported (Li et al. 2024). The pentameric chloride channel BEST1 is activated by extracellular GABA (Pant et al. 2025).
Example: Bestrophin-1 of Homo sapiens (O76090) [Animals, plants, fungi, bacteria]
Substrates: chloride, bromide, iodide, nitrate
Protein: BEST1 (O76090) - Bestrophin-1 - Homo sapiens (Human) - 4 TMS - Cell membrane / Multi-pass membrane protein
OMIM: 153700, 153870, 193220, 607854, 608161, 611809
PMIDs: 9700209, 9662395, 12907679, 15489334, 14702039, 11904445, 18400985, 10331951, 10394929, 10453731, 10682987, 10766140, 10798642, 11241846, 11449320, 12187431, 12324875, 14517959, 13129869, 15176385, 15452077, 18179881, 18766995, 19357557
Pfam: PF01062

1.A.46.1.2  Bestrophin-2 anion channel, BEST2 or VMD2L1 (PNO3-/PCl- = 2.7) (Sun et al., 2002). It also transports bicarbonate (HCO3-) (Qu and Hartzell 2008). The mouse orthologue is swell-insensitive, but the first 64 aas of Bestrophin 1 of Drosophila melanogaster allowed it to mediate cell swelling in response to hypo-osmotic stress (Stotz and Clapham 2012). BEST2 and BEST4 are expressed in colonic goblet cells (Ito et al. 2013). The structure of bovine BEST2 has been determined, and differences with BEST1 have been noted (Owji et al. 2020).
Example: Bestrophin-2 of Homo sapiens (AAM76995) [Animals, plants, fungi, bacteria]
Substrates: chloride, anion, hydrogencarbonate, nitrate
Protein: BEST2 (Q8NFU1) - Bestrophin-2a - Homo sapiens (Human) - 7 TMS - Cell membrane / Multi-pass membrane protein
OMIM: 607335
PMIDs: 12032738, 12907679, 14702039, 11904445, 18400985
Pfam: PF01062

1.A.46.1.3  Bestrophin family anion channel, YxaK (Protein R13.3) (Sun et al., 2002)Animals, plants, fungi, bacteriaYxaK of Caenorhabditis elegans (Q21973)
Substrates: anion
Protein: best-15 (Q21973) - Bestrophin homolog 15 - Caenorhabditis elegans - 4 TMS - Cell membrane / Multi-pass membrane protein
PMIDs: 11904445, 9851916
Pfam: PF01062

1.A.46.1.4  Bestrophin 3 vitelliform macular dystrophy 2-like protein 3 (possesses a C-terminal motif blocking its own channel activity (Qu et al., 2006). Ca2+ activates anion flux with SCN->I->Cl-.
Example: Best3 of Mus musculus (Q6H1V1) [Animals]
Substrates: chloride, iodide, isothiocyanato group
Protein: Best3 (Q6H1V1) - Bestrophin-3 - Mus musculus (Mouse) - 5 TMS - Cell membrane / Multi-pass membrane protein
PMIDs: 15218265
Pfam: PF01062

1.A.46.1.5  Bestrophin1, isoform B. Identified as the Cl- (swell) channel that allows swelling in hypo-osmotic solutions (Stotz and Clapham 2012). Its N-terminal 64 aas are essential for swell activation.
Example: Bestrophin1 of Drosophila melanogaster (B7Z0U6) [Animals]
Substrates: chloride
Protein: Best1 (B7Z0U6) - Bestrophin 1, isoform B - Drosophila melanogaster (Fruit fly) - 5 TMS
PMIDs: 10731132, 12537572
Pfam: PF01062

1.A.46.1.6  Bestrophin-1 (Best1) of 689 aas and 4 TMSs in a 2 + 2 arrangement. The x-ray structure has been determined at 2.85 Å resolution with permeant anions and Ca2+ bound (Kane Dickson et al. 2014). The channel is formed from a pentameric assembly of subunits. Ca2+ binds to the channel's large cytosolic region. A single ion pore, approximately 95 Å in length, is located along the central axis and contains at least 15 binding sites for anions. A hydrophobic neck within the pore probably forms the gate. Phenylalanine residues within it may coordinate permeating anions via anion-π interactions. Conformational changes observed near the 'Ca2+ clasp' hint at the mechanism of Ca2+-dependent gating (Kane Dickson et al. 2014).
Example: Best1 of Gallus gallus (chicken)
Substrates: anion
Protein: E1C3A0 - Uncharacterized protein - Gallus gallus (Chicken) - 5 TMS
Structures: 4RDQ, 5T5N, 6N23, 6N24, 6N25, 6N26, 6N27, 6N28

1.A.46.1.7  Bestrophin-4, BEST4, Vmd2L2, of 473 aas and 7 TMSs. BEST2 and BEST4 are expressed in colonic goblet cells (Ito et al. 2013). Both proteins transport a variety of monovalent anions.
Example: BEST4 of Homo sapiens
Protein: BEST4 (Q8NFU0) - Bestrophin-4 - Homo sapiens (Human) - 3 TMS - Cell membrane / Multi-pass membrane protein

1.A.46.1.8  Bestrophin-3, BEST3, Vmd2L3 of 668 aas and 7 TMSs. It forms calcium-sensitive chloride channels permeable to monovalent anions including bicarbonate (Tsunenari et al. 2003). It's expression prevents ER-stress-induced cell death in renal peithelial cells (Lee et al. 2012). It is expressed in glial cells of the brain (Wang et al. 2019), and when mutant may cause mandibular prognathism (Kajii et al. 2019). Vitamin C induces expression (Wang et al. 2019).
Example: BEST3 of Homo sapiens
Protein: BEST3 (Q8N1M1) - Bestrophin-3 - Homo sapiens (Human) - 5 TMS - Cell membrane / Multi-pass membrane protein

1.A.46.2.1  Plasma membrane Ca2+-activated anion-selective channel, Best1 (AN2251) of 499 aas and 4 TMSs. Transports citrate, propionate, benzoate, and sorbate (Roberts et al., 2011).
Example: Best1 of Aspergillus nidulans (Q5BB29) [Fungi]
Substrates: citrate salt, propionate, benzoate, polysorbate 40
Protein: ANIA_02251 (Q5BB29) - Putative uncharacterized protein - Emericella nidulans - 4 TMS
PMIDs: 16372000
Pfam: PF01062

1.A.46.2.2  Fungal Best2 protein, AN6909 (Roberts et al., 2011) (29% identical to Best1 (TC# 1.A.46.2.1)).
Example: Best2 of Aspergillus nidulans (Q5AXS1) [Fungi]
Substrates: anion
Protein: ANIA_06909 (Q5AXS1) - Putative uncharacterized protein - Emericella nidulans - 3 TMS
PMIDs: 16372000
Pfam: PF01062

1.A.46.2.3  Bestrophin homologue
Example: Bestrophin homologue of Cyanothece sp. PCC8801 (B7K217) [Cyanobacteria]
Substrates: anion
Protein: B7K217 - Putative uncharacterized protein - Cyanothece sp. (strain PCC 8801) - 4 TMS
Pfam: PF01062

1.A.46.2.4  Bestrophin homologue
Example: Bestrophin homologue of Bacillus cereus (C2UY63) [Firmicutes]
Substrates: anion
Protein: C2UY63 - Putative uncharacterized protein - Bacillus cereus Rock3-28 - 4 TMS
Pfam: PF01062

1.A.46.2.5  Bestrophin homologue
Example: Bestrophin homologue of Bdellovibrio bacteriovorus (Q6MLK6) [δ-Proteobacteria]
Substrates: anion
Protein: Q6MLK6 - Hypothetical transmembrane ptotein yneE - Bdellovibrio bacteriovorus - 4 TMS
PMIDs: 14752164
Pfam: PF01062

1.A.46.2.6  Bestrophin homologue, YneE
Example: YneE of E. coli (B2N0W4) [γ-Proteobacterium]
Substrates: anion
Protein: B2N0W4 - Putative uncharacterized protein - Escherichia coli 53638 - 3 TMS
Pfam: PF01062

1.A.46.2.7  Chloroplast bestrophin homologue of 410 aas and 4 or 5 TMSs, VCCN1. Plants adjust photosynthetic light utilization by controlling electron transport and photoprotective mechanisms, and this involves the proton motive force (PMF) across the thylakoid membrane. VCCN1 is a voltage-dependent Cl- channel which localizes to the thylakoid membrane and fine-tunes the PMF by anion influx into the lumen during illumination, adjusting electron transport and photoprotective mechanisms (Herdean et al. 2016). The activity of AtVCCN1 accelerates the activation of photoprotective mechanisms on sudden shifts to high light. Thus, AtVCCN1 acts as an early component in the rapid adjustment of photosynthesis in variable light intensities.
Example: Bestrophin homologue of Arabidopsis thaliana (Q9M2D2) [Plants]
Substrates: anion
Protein: VCCN1 (Q9M2D2) - Voltage-dependent chloride channel 1, chloroplastic - Arabidopsis thaliana (Mouse-ear cress) - 2 TMS - Plastid / Multi-pass membrane protein
PMIDs: 11130713, 14593172
Pfam: PF01062

1.A.46.2.8  Functionally characterized bestrophin homologue, KpBEST, YneE or RFP-TM of 305 aas and 3 or 4 TMSs per subunit. KpBest is a pentamer that forms a five-helix transmembrane pore, closed by three rings of conserved hydrophobic residues, and has a cytoplasmic cavern with a restricted exit (Yang et al. 2014). From electrophysiological analysis of structure-inspired mutations in KpBest and hBest1, a sensitive control of ion selectivity was observed in the bestrophins, including reversal of anion/cation selectivity, and dramatic activation by mutations at the cytoplasmic exit. The wild type protein seems to be a cation (Na+) channel but the I66F mutation changed it into an anion (Cl-) channel (Yang et al. 2014). There are two constrictions in the channel, one provides the ion selectivity and the other serves as the gate.
Example: KpBEST of Klebsiella pneumoniae [Proteobacteria]
Substrates: sodium(1+)
Protein: W9BH30 - Bestrophin, RFP-TM, chloride channel family protein - Klebsiella pneumoniae - 3 TMS

1.A.46.2.9  Uncharacterized protein of 895 aas and 10 TMSs in a 2 + 2 + 2 + 2 + 2 arrangement. There appear to be two full length repeats, each of 4 TMSs, plus and extra C-terminal two TMSs, all homologous to each other.
Example: UP of Ostreococcus lucimarinus
Protein: OSTLU_33009 (A4S185) - Uncharacterized protein - Ostreococcus lucimarinus (strain CCE9901) - 9 TMS

1.A.46.2.10  Bestrophin homologue of 361 aas and 2 - 4 TMSs.
Example: Best protein of Galdieria sulphuraria (Red alga)
Protein: Gasu_03530 (M2Y919) - Uncharacterized protein - Galdieria sulphuraria (Red alga) - 2 TMS

1.A.46.2.11  Bestrophin homologue of 446 aas and ~ 4 TMSs.
Example: Best protein of Volvox carteri
Protein: VOLCADRAFT_121660 (D8UGV3) - Uncharacterized protein - Volvox carteri f. nagariensis - 3 TMS

1.A.46.2.12  Uncharacterized protein of 396 aas with several TMSs, 2 - 4 TMSs near the N-terminus, and 2 - 3 TMSs near the C-terminus.
Example: UP of Klebsormidium nitens
Protein: GAQ79686.1 - hypothetical protein KFL_000360020 - Klebsormidium nitens - 3 TMS